EC 1.3.1.76: precorrin-2 dehydrogenase

Other names: precorrin-2 oxidase
Class: Oxidoreductases (EC 1.-.-.-) > Acting on the CH-CH group of donors (EC 1.3.-.-) > With NAD(+) or NADP(+) as acceptor (EC 1.3.1.-)
Reaction catalysed:
- precorrin-2 + NAD(+) = sirohydrochlorin + NADH + 2 H(+)
Rhea reactions: precorrin-2 + NAD(+) = sirohydrochlorin + NADH + 2 H(+) (RHEA:15613)
Comments:
- Catalyzes the second of three steps leading to the formation of siroheme from uroporphyrinogen III.
- The first step involves the donation of two S-adenosyl-L-methionine-derived methyl groups to carbons 2 and 7 of uroporphyrinogen III to form precorrin-2 (EC 2.1.1.107) and the third step involves the chelation of ferrous iron to sirohydrochlorin to form siroheme (EC 4.99.1.4).
- In Saccharomyces cerevisiae, the last two steps are carried out by a single bifunctional enzyme, Met8p.
- In some bacteria, steps 1-3 are catalyzed by a single multifunctional protein called CysG, whereas in Bacillus megaterium, three separate enzymes carry out each of the steps, with SirC being responsible for the above reaction.
Pathways recorded on its proteins:
- Porphyrin-containing compound metabolism; siroheme biosynthesis; sirohydrochlorin from precorrin-2 (148)
- Cofactor biosynthesis; adenosylcobalamin biosynthesis; sirohydrochlorin from precorrin-2 (144)
- Porphyrin-containing compound metabolism; siroheme biosynthesis; siroheme from sirohydrochlorin (144)
- Cofactor biosynthesis; adenosylcobalamin biosynthesis; precorrin-2 from uroporphyrinogen III (141)
- Porphyrin-containing compound metabolism; siroheme biosynthesis; precorrin-2 from uroporphyrinogen III (141)
- Porphyrin-containing compound metabolism; protoporphyrin-IX biosynthesis; 5-aminolevulinate from L-glutamyl-tRNA(Glu) (1)

Swiss-Prot proteins (148 in 135 organisms):
- Acinetobacter baylyi (strain ATCC 33305 / BD413 / ADP1): cysG (Q6F8G6)
- Actinobacillus pleuropneumoniae serotype 3 (strain JL03): cysG (B0BTC2)
- Actinobacillus pleuropneumoniae serotype 7 (strain AP76): cysG (B3GZA0)
- Actinobacillus succinogenes (strain ATCC 55618 / DSM 22257 / CCUG 43843 / 130Z): cysG (A6VPZ6)
- Aeromonas hydrophila subsp. hydrophila (strain ATCC 7966 / DSM 30187 / BCRC 13018 / CCUG 14551 / JCM 1027 / KCTC 2358 / NCIMB 9240 / NCTC 8049): cysG1 (A0KLD7), cysG2 (A0KP37), cysG3 (A0KQJ4)
- Aeromonas salmonicida (strain A449): cysG1 (A4SHL4), cysG2 (A4SRH0)
- Alcanivorax borkumensis (strain ATCC 700651 / DSM 11573 / NCIMB 13689 / SK2): cysG (Q0VQ05)
- Alkalilimnicola ehrlichii (strain ATCC BAA-1101 / DSM 17681 / MLHE-1): cysG (Q0A812)
- Azotobacter vinelandii (strain DJ / ATCC BAA-1303): cysG (C1DKY7)
- Bacillus subtilis (strain 168): sirC (O34813)
- Baumannia cicadellinicola subsp. Homalodisca coagulata: cysG (Q1LTP4)
- Blochmanniella floridana: cysG (Q7VQG9)
- Blochmanniella pennsylvanica (strain BPEN): cysG (Q493N1)
- Bordetella avium (strain 197N): cysG (Q2KWB0)
- Bordetella bronchiseptica (strain ATCC BAA-588 / NCTC 13252 / RB50) (Alcaligenes bronchisepticus): cysG (Q7WMM4)
- Bordetella parapertussis (strain 12822 / ATCC BAA-587 / NCTC 13253): cysG (Q7WB57)
- Bordetella pertussis (strain Tohama I / ATCC BAA-589 / NCTC 13251): cysG (Q7VZ77)
- Bordetella petrii (strain ATCC BAA-461 / DSM 12804 / CCUG 43448 / CIP 107267 / Se-1111R): cysG (A9HZV6)
- Buchnera aphidicola subsp. Acyrthosiphon pisum (strain APS) (Acyrthosiphon pisum symbiotic bacterium): cysG (P57500)
- Chromobacterium violaceum (strain ATCC 12472 / DSM 30191 / JCM 1249 / CCUG 213 / NBRC 12614 / NCIMB 9131 / NCTC 9757 / MK): cysG (Q7NZV7)
- Citrobacter koseri (strain ATCC BAA-895 / CDC 4225-83 / SGSC4696): cysG (A8AQS4)
- Cronobacter sakazakii (strain ATCC BAA-894) (Enterobacter sakazakii): cysG1 (A7MJ67), cysG2 (A7MKK9)
- Ectopseudomonas mendocina (strain ymp) (Pseudomonas mendocina): cysG (A4XUX3)
- Edwardsiella ictaluri (strain 93-146): cysG (C5BGP8)
- Enterobacter sp. (strain 638): cysG (A4WFH1)
- Escherichia coli (strain 55989 / EAEC): cysG (B7L4P2)
- Escherichia coli (strain ATCC 8739 / DSM 1576 / NBRC 3972 / NCIMB 8545 / WDCM 00012 / Crooks): cysG (B1IP96)
- Escherichia coli (strain K12 / DH10B): cysG (B1X716)
- Escherichia coli (strain K12 / MC4100 / BW2952): cysG (C4ZUM4)
- Escherichia coli (strain K12): cysG (P0AEA8)
- Escherichia coli (strain SE11): cysG (B6I2S7)
- Escherichia coli (strain SMS-3-5 / SECEC): cysG (B1LHG9)
- Escherichia coli (strain UTI89 / UPEC): cysG (Q1R5R3)
- Escherichia coli O127:H6 (strain E2348/69 / EPEC): cysG (B7UK79)
- Escherichia coli O139:H28 (strain E24377A / ETEC): cysG (A7ZSP4)
- Escherichia coli O157:H7: cysG (P0AEA9)
- Escherichia coli O157:H7 (strain EC4115 / EHEC): cysG (B5YTS6)
- Escherichia coli O17:K52:H18 (strain UMN026 / ExPEC): cysG (B7NDX8)
- Escherichia coli O1:K1 / APEC: cysG (A1AGQ2)
- Escherichia coli O45:K1 (strain S88 / ExPEC): cysG (B7MCY5)
- Escherichia coli O6:H1 (strain CFT073 / ATCC 700928 / UPEC): cysG (Q8FCW8)
- Escherichia coli O6:K15:H31 (strain 536 / UPEC): cysG (Q0TC92)
- Escherichia coli O7:K1 (strain IAI39 / ExPEC): cysG (B7NMD7)
- Escherichia coli O8 (strain IAI1): cysG (B7M1S1)
- Escherichia coli O81 (strain ED1a): cysG (B7N1F1)
- Escherichia coli O9:H4 (strain HS): cysG (A8A5H5)
- Escherichia fergusonii (strain ATCC 35469 / DSM 13698 / CCUG 18766 / IAM 14443 / JCM 21226 / LMG 7866 / NBRC 102419 / NCTC 12128 / CDC 0568-73): cysG (B7LS75)
- Gluconacetobacter diazotrophicus (strain ATCC 49037 / DSM 5601 / CCUG 37298 / CIP 103539 / LMG 7603 / PAl5): cysG (A9H259)
- Gluconobacter oxydans (strain 621H) (Gluconobacter suboxydans): cysG (Q5FP95)
- Hahella chejuensis (strain KCTC 2396): cysG (Q2SJB7)
- Halorhodospira halophila (strain DSM 244 / SL1) (Ectothiorhodospira halophila (strain DSM 244 / SL1)): cysG1 (A1WWP8), cysG2 (A1WYD5)
- Hydrogenovibrio crunogenus (strain DSM 25203 / XCL-2) (Thiomicrospira crunogena): cysG (Q31GG8)
- Klebsiella pneumoniae subsp. pneumoniae (strain ATCC 700721 / MGH 78578): cysG1 (A6TD45), cysG2 (A6TF07)
- Mannheimia succiniciproducens (strain KCTC 0769BP / MBEL55E): cysG (Q65T49)
- Methanocaldococcus jannaschii (strain ATCC 43067 / DSM 2661 / JAL-1 / JCM 10045 / NBRC 100440) (Methanococcus jannaschii): MJ0140 (Q57605)
- Methanosarcina barkeri (strain Fusaro / DSM 804): Mbar_A1461 (Q46CH4)
- Methylobacillus flagellatus (strain ATCC 51484 / DSM 6875 / VKM B-1610 / KT): cysG (Q1H3L5)
- Methylococcus capsulatus (strain ATCC 33009 / NCIMB 11132 / Bath): cysG (Q606C9)
- Neisseria meningitidis serogroup A / serotype 4A (strain DSM 15465 / Z2491): cysG (P57001)
- Neisseria meningitidis serogroup B (strain ATCC BAA-335 / MC58): cysG (P95370)
- Neisseria meningitidis serogroup C (strain 053442): cysG (A9LZ77)
- Neisseria meningitidis serogroup C / serotype 2a (strain ATCC 700532 / DSM 15464 / FAM18): cysG (A1KU10)
- Nitrosococcus oceani (strain ATCC 19707 / BCRC 17464 / JCM 30415 / NCIMB 11848 / C-107): cysG (Q3JCS0)
- Nitrosomonas europaea (strain ATCC 19718 / CIP 103999 / KCTC 2705 / NBRC 14298): cysG (Q820Q4)
- Nitrosomonas eutropha (strain DSM 101675 / C91 / Nm57): cysG (Q0AHC1)
- Nitrosospira multiformis (strain ATCC 25196 / NCIMB 11849 / C 71): cysG (Q2Y6L7)
- Pectobacterium atrosepticum (strain SCRI 1043 / ATCC BAA-672) (Erwinia carotovora subsp. atroseptica): cysG1 (Q6D1A4), cysG2 (Q6CZS0)
- Photobacterium profundum (strain SS9): cysG (Q6LM67)
- Photorhabdus laumondii subsp. laumondii (strain DSM 15139 / CIP 105565 / TT01) (Photorhabdus luminescens subsp. laumondii): cysG (Q7N8L2)
- Priestia megaterium (Bacillus megaterium): sirC (P61818)
- Pseudoalteromonas atlantica (strain T6c / ATCC BAA-1087): cysG (Q15YU1)
- Pseudoalteromonas translucida (strain TAC 125): cysG (Q3ILQ9)
- Pseudomonas aeruginosa (strain ATCC 15692 / DSM 22644 / CIP 104116 / JCM 14847 / LMG 12228 / 1C / PRS 101 / PAO1): cysG (Q9I0M7)
- Pseudomonas aeruginosa (strain LESB58): cysG (B7UW11)
- Pseudomonas aeruginosa (strain UCBPP-PA14): cysG (Q02NA3)
- Pseudomonas entomophila (strain DSM 28517 / CCUG 61470 / CECT 7985 / L48): cysG (Q1IBC9)
- Pseudomonas fluorescens (strain ATCC BAA-477 / NRRL B-23932 / Pf-5): cysG (Q4K9V8)
- Pseudomonas fluorescens (strain Pf0-1): cysG (Q3KA85)
- Pseudomonas fluorescens (strain SBW25): cysG (C3JY53)
- Pseudomonas paraeruginosa (strain DSM 24068 / PA7) (Pseudomonas aeruginosa (strain PA7)): cysG (A6V4H6)
- Pseudomonas putida (strain ATCC 47054 / DSM 6125 / CFBP 8728 / NCIMB 11950 / KT2440): cysG (Q88FT3)
- Pseudomonas putida (strain ATCC 700007 / DSM 6899 / JCM 31910 / BCRC 17059 / LMG 24140 / F1): cysG (A5W1H7)
- Pseudomonas putida (strain W619): cysG (B1JBD9)
- Pseudomonas savastanoi pv. phaseolicola (strain 1448A / Race 6) (Pseudomonas syringae pv. phaseolicola (strain 1448A / Race 6)): cysG (Q48H75)
- Pseudomonas syringae pv. syringae (strain B728a): cysG (Q4ZRL6)
- Pseudomonas syringae pv. tomato (strain ATCC BAA-871 / DC3000): cysG (Q87ZT0)
- Psychrobacter arcticus (strain DSM 17307 / VKM B-2377 / 273-4): cysG (Q4FSU1)
- Psychrobacter cryohalolentis (strain ATCC BAA-1226 / DSM 17306 / VKM B-2378 / K5): cysG (Q1QAX7)
- Psychrobacter sp. (strain PRwf-1): cysG (A5WEG6)
- Psychromonas ingrahamii (strain DSM 17664 / CCUG 51855 / 37): cysG (A1SRP9)
- Ruminiclostridium josui (Clostridium josui): hemA (Q59292)
- Ruthia magnifica subsp. Calyptogena magnifica: cysG (A1AVU5)
- Saccharomyces cerevisiae (strain ATCC 204508 / S288c) (Baker's yeast): MET8 (P15807)
- Saccharophagus degradans (strain 2-40 / ATCC 43961 / DSM 17024): cysG (Q21K21)
- Salmonella agona (strain SL483): cysG (B5F8J0)
- Salmonella arizonae (strain ATCC BAA-731 / CDC346-86 / RSK2980): cysG (A9MME5)
- Salmonella choleraesuis (strain SC-B67): cysG (Q57IZ5)
- Salmonella dublin (strain CT_02021853): cysG (B5FJQ1)
- Salmonella enteritidis PT4 (strain P125109): cysG (B5R2C7)
- Salmonella gallinarum (strain 287/91 / NCTC 13346): cysG (B5R7N6)
- Salmonella heidelberg (strain SL476): cysG (B4TKQ4)
- Salmonella newport (strain SL254): cysG (B4SVI1)
- Salmonella paratyphi A (strain AKU_12601): cysG (B5BH22)
- Salmonella paratyphi A (strain ATCC 9150 / SARB42): cysG (Q5PLV8)
- Salmonella paratyphi B (strain ATCC BAA-1250 / SPB7): cysG (A9MT45)
- Salmonella paratyphi C (strain RKS4594): cysG (C0Q0F3)
- Salmonella schwarzengrund (strain CVM19633): cysG (B4TY38)
- Salmonella typhi: cysG (Q8Z201)
- Salmonella typhimurium (strain LT2 / SGSC1412 / ATCC 700720): cysG (P25924)
- Schizosaccharomyces pombe (strain 972 / ATCC 24843) (Fission yeast): met8 (O14172)
- Serratia proteamaculans (strain 568): cysG1 (A8G9Y3), cysG2 (A8GKQ1)
- Shigella boydii serotype 18 (strain CDC 3083-94 / BS512): cysG (B2U3H4)
- Shigella boydii serotype 4 (strain Sb227): cysG (Q31VS0)
- Shigella dysenteriae serotype 1 (strain Sd197): cysG (Q32AZ8)
- Shigella flexneri: cysG (Q83JB3)
- Shigella flexneri serotype 5b (strain 8401): cysG (Q0SZU8)
- Shigella sonnei (strain Ss046): cysG (Q3YWQ3)
- Sodalis glossinidius (strain morsitans): cysG (Q2NVN0)
- Stutzerimonas stutzeri (strain A1501) (Pseudomonas stutzeri): cysG (A4VLU6)
- Thioalkalivibrio sulfidiphilus (strain HL-EbGR7): cysG (B8GUD3)
- Thiobacillus denitrificans (strain ATCC 25259 / T1): cysG (Q3SG32)
- Tolumonas auensis (strain DSM 9187 / NBRC 110442 / TA 4): cysG (C4LAG5)
- Vesicomyosocius okutanii subsp. Calyptogena okutanii (strain HA): cysG (A5CXE4)
- Xylella fastidiosa (strain 9a5c): cysG (Q9PF46)
- Xylella fastidiosa (strain M12): cysG (B0U4X0)
- Xylella fastidiosa (strain M23): cysG (B2I985)
- Xylella fastidiosa (strain Temecula1 / ATCC 700964): cysG (Q87AI5)
- Yersinia enterocolitica serotype O:8 / biotype 1B (strain NCTC 13174 / 8081): cysG1 (A1JJS8), cysG2 (A1JSB7)
- Yersinia pestis: cysG (Q74Y23)
- Yersinia pestis (strain Pestoides F): cysG1 (A4TGU8), cysG2 (A4TPZ1)
- Yersinia pestis bv. Antiqua (strain Antiqua): cysG (Q1C2P9)
- Yersinia pestis bv. Antiqua (strain Nepal516): cysG1 (Q1CLS2), cysG2 (Q1CCP6)
- Yersinia pseudotuberculosis serotype I (strain IP32953): cysG1 (Q66EC9), cysG2 (Q664M6)
- Yersinia pseudotuberculosis serotype O:1b (strain IP 31758): cysG1 (A7FLY4), cysG2 (A7FNS9)
- Zymomonas mobilis subsp. mobilis (strain ATCC 31821 / ZM4 / CP4): cysG (Q5NRM4)
